Ndst3 (MGI:MGI:1932544)
GO-CAM causal activity model. Organism: Mus musculus.

Annotated activities:
- Ndst3 has deacetylase activity [direct assay: PMID 11087757]
- Ndst3 has sulfotransferase activity [direct assay: PMID 11087757]